# acetyl-CoA:(3Z)-hex-3-en-1-ol acetyltransferase
KEGG reaction R09631

[Equation]
Acetyl-CoA + 3-Hexenol <=> (3Z)-Hex-3-en-1-yl acetate + CoA

[Compounds]
- CoA (C00010, C21H36N7O16P3S)
- Acetyl-CoA (C00024, C23H38N7O17P3S)
- 3-Hexenol (C08492, C6H12O)
- (3Z)-Hex-3-en-1-yl acetate (C19757, C8H14O2)

[Substrate-product pairs]
- CoA / Acetyl-CoA (RC00004)
- 3-Hexenol / (3Z)-Hex-3-en-1-yl acetate (RC00041)

[Pathways]
- alpha-Linolenic acid metabolism (map00592)
- Biosynthesis of secondary metabolites (map01110)

[Enzymes]
- (Z)-3-hexen-1-ol acetyltransferase (EC 2.3.1.195)

[Orthologs]
- (Z)-3-hexen-1-ol acetyltransferase (CHAT, K18858): Arabidopsis CHAT

[Cross-references]
- RHEA: 28257
